Streptomyces_clavuligerus_model_Sclav_iLT1021_xml (BioModels MODEL2408210002): Reactions with no subsystem (part 3 of 6)
Organism: Streptomyces clavuligerus
1009 reactions and 940 genes.

- ATP C10H12N5O13P3 + ach + 1ap2olp → ADP C10H12N5O10P2 + Phosphate + Adenosyl cobinamide in the cytoplasm. Rxn1008, encoded by SCLAV1062.
- ATP C10H12N5O13P3 + Adenosyl cobinamide → H+ + ADP C10H12N5O10P2 + Adenosyl cobinamide phosphate in the cytoplasm. Rxn0397, encoded by SCLAV1393.
- H+ + GTP C10H12N5O14P3 + Adenosyl cobinamide phosphate → Diphosphate + Adenosine-GDP-cobinamide in the cytoplasm. Rxn0380, encoded by SCLAV1393.
- Adenosine-GDP-cobinamide + N1-(alpha-D-ribosyl)-5,6-dimethylbenzimidazole → H+ + GMP C10H12N5O8P + Adenosylcobalamin in the cytoplasm. Rxn0398, encoded by SCLAV1396.
- ATP C10H12N5O13P3 + H+ + Cob(I)alamin ⇌ Inorganic triphosphate + Adenosylcobalamin in the cytoplasm. Rxn0457, encoded by SCLAV1065.
- ATP C10H12N5O13P3 + H+ + Cobinamide ⇌ Inorganic triphosphate + Adenosyl cobinamide in the cytoplasm. Rxn0456, encoded by SCLAV1065.
- H2O + Inorganic triphosphate → H+ + Diphosphate + Phosphate in the cytoplasm. Rxn0697, encoded by SCLAV2369.
- ATP C10H12N5O13P3 + Diphosphate ⇌ ADP C10H12N5O10P2 + Inorganic triphosphate in the cytoplasm. Rxn0700, encoded by SCLAV3173.
- NAD+ + H2O + L-Glutamate → H+ + NADH + 2-Oxoglutarate + Ammonium in the cytoplasm. Rxn0790, encoded by SCLAV2088.
- 2-Oxoglutarate + O2 + 4-Trimethylammoniobutanoate → CO2 + Succinate + L-Carnitine in the cytoplasm. Rxn0899, encoded by SCLAV2925 or SCLAV4194.
- ATP C10H12N5O13P3 + CoA + L-Carnitine → ADP C10H12N5O10P2 + Phosphate + L-Carnitinyl-CoA in the cytoplasm. Rxn0464, encoded by SCLAV0168 or SCLAV1345 or SCLAV1733 or SCLAV0449 or SCLAV0482 or SCLAV1648 or SCLAV2281 or SCLAV2342 or SCLAV4749 or SCLAV4750 or SCLAV5114 or SCLAV5271 or SCLAV5462 or SCLAVp0295 or SCLAVp1183 or SCLAVp1274 or SCLAVp1303 or SCLAVp1327 or SCLAVp1335 or SCLAVp1340 or SCLAVp1341.
- L-Carnitinyl-CoA ⇌ D-carnitinyl-CoA in the cytoplasm. Rxn0465, encoded by SCLAV0164 or SCLAV1053 or SCLAV1217 or SCLAV3409 or SCLAV3450 or SCLAV3838 or SCLAV4002 or SCLAV4367 or SCLAV4816 or SCLAVp0935 or SCLAVp0937 or SCLAV5221 or SCLAV4844.
- L-Carnitinyl-CoA ⇌ H2O + Crotonobetainyl-CoA in the cytoplasm. Rxn0466, encoded by SCLAV0164 or SCLAV1053 or SCLAV1217 or SCLAV3409 or SCLAV3450 or SCLAV3838 or SCLAV4002 or SCLAV4367 or SCLAV4816 or SCLAVp0935 or SCLAVp0937 or SCLAV5221 or SCLAV4844.
- 2-Oxoglutarate + O2 + penicillin → H2O + CO2 + Succinate + dacsC in the cytoplasm. Rxn0974, encoded by SCLAV4211.
- 2-Oxoglutarate + O2 + dacsC → CO2 + Succinate + dacetylcsC in the cytoplasm. Rxn0975, encoded by SCLAV4206.
- Acetyl-CoA + dacetylcsC → CoA + cephalosporinc in the cytoplasm. Rxn0976, no gene assigned.
- H2O + cephalosporinc → Acetate + dacetylcsC in the cytoplasm. Rxn0978, encoded by SCLAV5578.
- Carbamoyl phosphate + dacetylcsC → Phosphate + cdcs in the cytoplasm. Rxn0981, encoded by SCLAV4768 or SCLAV4205 or SCLAVp1508.
- 2-Oxoglutarate + O2 + cdcs → CO2 + Succinate + 7hcdcs in the cytoplasm. Rxn0982, no gene assigned.
- S-Adenosyl-L-methionine + 7hcdcs → S-Adenosyl-L-homocysteine + cephc in the cytoplasm. Rxn0983, encoded by SCLAV4199 and SCLAV4200.
- H2O + O2 + cephalosporinc → Ammonium + Hydrogen peroxide + 5coacs in the cytoplasm. Rxn0979, encoded by SCLAV5216.
- 5coacs → H2O + CO2 + 4cbcs in the cytoplasm. Rxn0980, no gene assigned.
- 2-Oxoglutarate + O2 + Ectoine C6H12N2O2 → CO2 + Succinate + hectoine in the cytoplasm. Rxn1016, encoded by SCLAV1078 or SCLAV3610.
- ATP C10H12N5O13P3 + 2 H2O + 5-Oxoproline ⇌ H+ + ADP C10H12N5O10P2 + L-Glutamate + Phosphate in the cytoplasm. Rxn0873, encoded by SCLAV0648.
- L-Glutamate + L-Aspartate 4-semialdehyde → 2-Oxoglutarate + dabut in the cytoplasm. Rxn1013, encoded by SCLAV1076 or SCLAV3449 or SCLAV4678.
- Acetyl-CoA + dabut → CoA + gadabut in the cytoplasm. Rxn1014, encoded by SCLAV1075 or SCLAV3448.
- gadabut → H2O + Ectoine C6H12N2O2 in the cytoplasm. Rxn1015, encoded by SCLAV1077 or SCLAVp1297.
- ATP C10H12N5O13P3 + H+ + FMN C17H19N4O9P → Diphosphate + FAD in the cytoplasm. Rxn0336, encoded by SCLAV4606.
- H+ + NADH + FMN C17H19N4O9P → NAD+ + Reduced FMN in the cytoplasm. Rxn0543, encoded by SCLAVp0908.
- H+ + NADPH + FMN C17H19N4O9P → NADP+ + Reduced FMN in the cytoplasm. Rxn0544, encoded by SCLAVp0908.
- 4 H+ + Uroporphyrinogen III → 4 CO2 + Coproporphyrinogen III in the cytoplasm. Rxn0751, encoded by SCLAV4849.
- 2 S-Adenosyl-L-methionine + Coproporphyrinogen III → 2 CO2 + 2 L-Methionine + 2 5'-Deoxyadenosine + Protoporphyrinogen IX in the cytoplasm. Rxn0463, encoded by SCLAV1732 or SCLAV5416.
- O2 + Protoporphyrinogen IX → 6 H2O + 2 protoporphyrin in the cytoplasm. Rxn1009, encoded by SCLAV4852 or SCLAVp0330.
- ATP C10H12N5O13P3 + protoporphyrin + Magnesium → 2 H+ + ADP C10H12N5O10P2 + Phosphate + pppmg in the cytoplasm. Rxn1010, encoded by SCLAV1064.
- Fe2+ + protoporphyrin → 2 H+ + Protoheme C34H30FeN4O4 in the cytoplasm. Rxn1011, encoded by SCLAV4791.
- 3 O2 + 3 FADH2 + Protoheme C34H30FeN4O4 → 3 H2O + 3 FAD + Fe2+ + biliverdin in the cytoplasm. Rxn1012, encoded by SCLAV1495.
- 2 S-Adenosyl-L-methionine + Uroporphyrinogen III → 2 H+ + 2 S-Adenosyl-L-homocysteine + Sirohydrochlorin in the cytoplasm. Rxn0891, encoded by SCLAV0779 or SCLAV2343.
- 2 S-Adenosyl-L-methionine + Uroporphyrinogen III → 2 H+ + 2 S-Adenosyl-L-homocysteine + Dihydrosirohydrochlorin in the cytoplasm. Rxn0985, encoded by SCLAV0779.
- NAD+ + Dihydrosirohydrochlorin → H+ + NADH + Sirohydrochlorin in the cytoplasm. Rxn0715, encoded by SCLAV2343.
- S-Adenosyl-L-methionine + Dihydrosirohydrochlorin → S-Adenosyl-L-homocysteine + prec3A in the cytoplasm. Rxn0995, no gene assigned.
- H+ + NADH + O2 + prec3A → NAD+ + H2O + prec3B in the cytoplasm. Rxn0996, encoded by SCLAV2596.
- S-Adenosyl-L-methionine + prec3B → S-Adenosyl-L-homocysteine + prec4 in the cytoplasm. Rxn0997, encoded by SCLAV1068 or SCLAV2598.
- S-Adenosyl-L-methionine + prec4 → S-Adenosyl-L-homocysteine + prec5 in the cytoplasm. Rxn0998, encoded by SCLAV2600.
- H2O + S-Adenosyl-L-methionine + prec5 → Acetate + S-Adenosyl-L-homocysteine + prec6A in the cytoplasm. Rxn0999, encoded by SCLAVp0933.
- H+ + NADPH + prec6A → NADP+ + prec6B in the cytoplasm. Rxn1000, encoded by SCLAV2601.
- 2 S-Adenosyl-L-methionine + prec6B → CO2 + S-Adenosyl-L-homocysteine + prec8X in the cytoplasm. Rxn1001, encoded by SCLAV0781 or SCLAV2599.
- prec8X → hgb in the cytoplasm. Rxn1002, encoded by SCLAV2597.
- 2 ATP C10H12N5O13P3 + 2 H2O + 2 L-Glutamine + hgb → 2 ADP C10H12N5O10P2 + 2 Phosphate + hgbad in the cytoplasm. Rxn1003, encoded by SCLAV1066.
- ATP C10H12N5O13P3 + H2O + CO2 + hgbad → H+ + ADP C10H12N5O10P2 + Phosphate + cIIyda in the cytoplasm. Rxn1004, encoded by SCLAV2595.
- 5-Phospho-alpha-D-ribose 1-diphosphate + Hypoxanthine → Diphosphate + IMP C10H11N4O8P in the cytoplasm. Rxn0267, encoded by SCLAV2414.
- NAD+ + H2O + Hypoxanthine → H+ + NADH + Xanthine in the cytoplasm. Rxn0587, encoded by SCLAV2056 or SCLAV4940 or SCLAV2057 or SCLAV4939 or SCLAV2055 or SCLAV4941.
- Alpha-D-Ribose 5-phosphate + Uracil ⇌ H2O + Pseudouridine 5 phosphate C9H11N2O9P in the cytoplasm. Rxn0249, encoded by SCLAV0979 or SCLAV1282 or SCLAV3666 or SCLAV4605.
- H+ + NADPH + Oxidized thioredoxin → NADP+ + Reduced thioredoxin in the cytoplasm. Rxn0244, encoded by SCLAV2898 or SCLAV5275 or SCLAVp0389 or SCLAVp1123.
- 3'-Phosphoadenylyl sulfate + Reduced thioredoxin → 2 H+ + Oxidized thioredoxin + Adenosine 3',5'-bisphosphate + Sulfite in the cytoplasm. Rxn0074, encoded by SCLAV4897.
- H2O + Adenosine 3',5'-bisphosphate → Phosphate + AMP C10H12N5O7P in the cytoplasm. Rxn0826, encoded by SCLAV4767 or SCLAV4073.
- Reduced thioredoxin + CDP C9H12N3O11P2 → H2O + Oxidized thioredoxin + DCDP C9H12N3O10P2 in the cytoplasm. Rxn0235, encoded by SCLAV4088 or SCLAV4089 or SCLAV4684.
- ATP C10H12N5O13P3 + DCDP C9H12N3O10P2 ⇌ ADP C10H12N5O10P2 + DCTP C9H12N3O13P3 in the cytoplasm. Rxn0236, encoded by SCLAV1778 or SCLAV1882 or SCLAV3080.
- H+ + H2O + DCTP C9H12N3O13P3 → Ammonium + DUTP C9H11N2O14P3 in the cytoplasm. Rxn0239, encoded by SCLAV2671.
- H2O + DCTP C9H12N3O13P3 → H+ + Diphosphate + DCMP C9H12N3O7P in the cytoplasm. Rxn0657, encoded by SCLAV2219.
- ATP C10H12N5O13P3 + DCMP C9H12N3O7P ⇌ ADP C10H12N5O10P2 + DCDP C9H12N3O10P2 in the cytoplasm. Rxn0245, encoded by SCLAV0973 or SCLAV4512.
- H2O + DCMP C9H12N3O7P → Phosphate + Deoxycytidine in the cytoplasm. Rxn0643, encoded by SCLAV3178.
- H+ + H2O + Deoxycytidine → Ammonium + Deoxyuridine in the cytoplasm. Rxn0803, encoded by SCLAV3796.
- ADP C10H12N5O10P2 + Reduced thioredoxin → H2O + Oxidized thioredoxin + DADP C10H12N5O9P2 in the cytoplasm. Rxn0284, encoded by SCLAV4088 and SCLAV4089 and SCLAV4684.
- Reduced thioredoxin + GDP C10H12N5O11P2 → H2O + Oxidized thioredoxin + DGDP C10H12N5O10P2 in the cytoplasm. Rxn0290, encoded by SCLAV4088 or SCLAV4089 or SCLAV4684.
- ATP C10H12N5O13P3 + DGMP C10H12N5O7P ⇌ ADP C10H12N5O10P2 + DGDP C10H12N5O10P2 in the cytoplasm. Rxn0260, encoded by SCLAV0708.
- ATP C10H12N5O13P3 + DGDP C10H12N5O10P2 ⇌ ADP C10H12N5O10P2 + DGTP C10H12N5O13P3 in the cytoplasm. Rxn0291, encoded by SCLAV1778 or SCLAV1882 or SCLAV3080.
- H2O + DGTP C10H12N5O13P3 → Deoxyguanosine + Inorganic triphosphate in the cytoplasm. Rxn0280, encoded by SCLAV1674.
- H2O + DGTP C10H12N5O13P3 → H+ + Diphosphate + DGMP C10H12N5O7P in the cytoplasm. Rxn0653, encoded by SCLAV2219.
- H2O + DGMP C10H12N5O7P → Phosphate + Deoxyguanosine in the cytoplasm. Rxn0648, encoded by SCLAV3178.
- Reduced thioredoxin + L-Methionine Sulfoxide → H2O + Oxidized thioredoxin + L-Methionine in the cytoplasm. Rxn0621, encoded by SCLAV3848.
- Reduced thioredoxin + L-methionine-R-sulfoxide → H2O + Oxidized thioredoxin + L-Methionine in the cytoplasm. Rxn0622, encoded by SCLAV4869.
- Reduced thioredoxin + Hydrogen peroxide → 2 H2O + Oxidized thioredoxin in the cytoplasm. Rxn0724, encoded by SCLAV2010 or SCLAV3934 or SCLAV3935 or SCLAVp0820.
- H2O + UDP-N-acetyl-D-glucosamine → 2 H+ + UMP C9H11N2O9P + N-Acetyl-D-glucosamine 1-phosphate in the cytoplasm. Rxn0736, encoded by SCLAV3178.
- UDP-N-acetyl-D-glucosamine ⇌ UDP-N-acetyl-D-mannosamine in the cytoplasm. Rxn0737, encoded by SCLAV0315 or SCLAV1768.
- 4.1153 UDPgalactose + 2.057 UDP-N-acetyl-D-glucosamine → 6.173 UDP C9H11N2O12P2 + CARBOHYDRATE in the cytoplasm. Rxn0957, no gene assigned.
- 0.129 ATP C10H12N5O13P3 + 0.129 L-Lysine + 0.129 UDP-N-acetyl-D-glucosamine + 0.518 POLYGP → 0.129 ADP C10H12N5O10P2 + 0.129 Phosphate + 0.129 UDP C9H11N2O12P2 + TEICH in the cytoplasm. Rxn0958, no gene assigned.
- D-Glucose + Acetyl-CoA ⇌ CoA + 6-Acetyl-D-glucose in the cytoplasm. Rxn0553, encoded by SCLAV2437 or SCLAV4967.
- H+ + Acetyl-CoA + Malonyl-[acyl-carrier protein] → CO2 + CoA + Acetoacetyl-ACP in the cytoplasm. Rxn0592, encoded by SCLAV1628 or SCLAVp0566 or SCLAVp0511 or SCLAV0454 or SCLAV1626 or SCLAV5117 or SCLAVp0514.
- H+ + NADPH + Acetoacetyl-ACP ⇌ NADP+ + (3R)-3-Hydroxyacyl-[acyl-carrier protein] in the cytoplasm. Rxn0363, encoded by SCLAV0586 or SCLAV0587 or SCLAV1028 or SCLAV1225 or SCLAV5413 or SCLAVp1138 or SCLAV0552 or SCLAV1047 or SCLAV1280 or SCLAV1404 or SCLAV1437 or SCLAV1865 or SCLAV1875 or SCLAV2295 or SCLAV5309 or SCLAV5458 or SCLAV5600 or SCLAVp0681 or SCLAVp1002 or SCLAVp1083 or SCLAVp1236 or SCLAVp1484 or SCLAVp1580 or SCLAVp0511 or SCLAV0454 or SCLAV1626 or SCLAV5117 or SCLAVp0514.
- Maltose C12H22O11 + Acetyl-CoA ⇌ CoA + Acetyl-maltose in the cytoplasm. Rxn0603, encoded by SCLAV2437 or SCLAV4967.
- Acetyl-CoA + L-Serine ⇌ CoA + O-Acetyl-L-serine in the cytoplasm. Rxn0712, encoded by SCLAV2924 or SCLAV5558.
- Hydrogen sulfide + O-Acetyl-L-serine → L-Cysteine + Acetate in the cytoplasm. Rxn0856, encoded by SCLAV0274 or SCLAV2020 or SCLAV2716 or SCLAV2770 or SCLAVp0292 or SCLAVp0300 or SCLAVp1477.
- ATP C10H12N5O13P3 + Acetyl-CoA + Bicarbonate ⇌ H+ + ADP C10H12N5O10P2 + Phosphate + Malonyl CoA C24H33N7O19P3S in the cytoplasm. Rxn0776, encoded by SCLAV1943 or SCLAV1944.
- Acetyl-CoA + L-Homoserine ⇌ CoA + O Acetyl L homoserine C6H11NO4 in the cytoplasm. Rxn0799, encoded by SCLAV2924 or SCLAV5558.
- O Acetyl L homoserine C6H11NO4 + Methanethiol CH4S → H+ + Acetate + L-Methionine in the cytoplasm. Rxn0800, encoded by SCLAV5559.
- Hydrogen sulfide + O Acetyl L homoserine C6H11NO4 → Acetate + L-Homocysteine in the cytoplasm. Rxn0883, encoded by SCLAV5559.
- H2O + Succinyl-CoA → H+ + Succinate + CoA in the cytoplasm. Rxn0861, encoded by SCLAV0496 or SCLAV1939.
- H2O + L-Histidinol phosphate → Phosphate + L-Histidinol in the cytoplasm. Rxn0583, encoded by SCLAV1260.
- 2 NAD+ + H2O + L-Histidinol → 3 H+ + 2 NADH + L-Histidine in the cytoplasm. Rxn0208, encoded by SCLAV1262.
- L-Histidine → Ammonium + Urocanate C6H5N2O2 in the cytoplasm. Rxn0062, encoded by SCLAV3840 or SCLAV5425 or SCLAV5457 or SCLAVp1337.
- H2O + Urocanate C6H5N2O2 → odhimp in the cytoplasm. Rxn0063, encoded by SCLAV2182.
- 2 H+ + NADH + odhimp + O2 → NAD+ + H2O + hydprop in the cytoplasm. Rxn0064, encoded by SCLAV4912.
- H2O + odhimp → N-Formimidoyl-L-glutamate in the cytoplasm. Rxn0065, encoded by SCLAV2176.
- ATP C10H12N5O13P3 + L-Histidine + TRNA(His) → Diphosphate + AMP C10H12N5O7P + L-Histidyl-tRNA(His) in the cytoplasm. Rxn0584, encoded by SCLAV0738 or SCLAV2287.
- H2O + penicillin → penicilloic_acid in the cytoplasm. Rxn0972, encoded by SCLAV2436 or SCLAV2874 or SCLAVp0883.
- H2O + penicillin → aminopenicillanate + carboxylate in the cytoplasm. Rxn0977, encoded by SCLAV2321.
- isopenicillin → penicillin in the cytoplasm. Rxn0973, encoded by SCLAV4210.
- 2 S-Adenosyl-L-methionine + Phosphatidylethanolamine (dihexadec-9enoyl, n-C16:1) → 2 H+ + 2 S-Adenosyl-L-homocysteine + Cyclopropane phosphatidylethanolamine (dihexadec-9,10-cyclo-anoyl, n-C16:0 cyclo) in the cytoplasm. Rxn0458, encoded by SCLAV2209 or SCLAVp1265.
- 2 S-Adenosyl-L-methionine + Phosphatidylglycerol (dihexadec-9-enoyl, n-C16:1) → 2 H+ + 2 S-Adenosyl-L-homocysteine + Cyclopropane phosphatidylglycerol (dihexadec-9,10-cyclo-anoyl, n-C16:0 cyclo) in the cytoplasm. Rxn0459, encoded by SCLAV2209 or SCLAVp1265.
- 2 S-Adenosyl-L-methionine + Phosphatidylethanolamine (dioctadec-11-enoyl, n-C18:1) → 2 H+ + 2 S-Adenosyl-L-homocysteine + Cyclopropane phosphatidylethanolamine (dioctadec-11,12-cyclo-anoyl, n-C18:0 cyclo) in the cytoplasm. Rxn0460, encoded by SCLAV2209 or SCLAVp1265.
- S-Adenosyl-L-methionine + 2-Octaprenyl-6-methoxy-1,4-benzoquinol → H+ + S-Adenosyl-L-homocysteine + 2-Octaprenyl-3-methyl-6-methoxy- 1,4-benzoquinol in the cytoplasm. Rxn0668, encoded by SCLAV0077 or SCLAV0700 or SCLAV0778 or SCLAV1303 or SCLAV1567 or SCLAV1726 or SCLAV2269 or SCLAV2675 or SCLAV3229 or SCLAV3559 or SCLAV4561.
- Pyruvate + L-Aspartate 4-semialdehyde → H+ + 2 H2O + 2,3-Dihydrodipicolinate in the cytoplasm. Rxn0179, encoded by SCLAV1112 or SCLAV4634.
- NADH + NADPH + 2,3-Dihydrodipicolinate → NAD+ + NADP+ + 2,3,4,5-Tetrahydrodipicolinate in the cytoplasm. Rxn0180, encoded by SCLAV4629.
- H+ + NADPH + 2,3-Dihydrodipicolinate → NADP+ + 2,3,4,5-Tetrahydrodipicolinate in the cytoplasm. Rxn0477, encoded by SCLAV4629.
- H+ + NADH + Ammonium + Pyruvate ⇌ NAD+ + H2O + L-Alanine in the cytoplasm. Rxn0189, encoded by SCLAV0984.
- L-Alanine ⇌ D-Alanine in the cytoplasm. Rxn0313, encoded by SCLAV3445 or SCLAV3678.
- ATP C10H12N5O13P3 + 2 D-Alanine → H+ + ADP C10H12N5O10P2 + Phosphate + D-Alanyl-D-alanine in the cytoplasm. Rxn0314, encoded by SCLAV3446 or SCLAV4509.
- D-Alanine + Pyridoxal 5'-phosphate → Pyruvate + Pyridoxamine 5'-phosphate in the cytoplasm. Rxn0423, encoded by SCLAV0295 or SCLAV3757 or SCLAV4262 or SCLAV4399 or SCLAVp1072.
- H2O + O2 + Pyridoxamine 5'-phosphate → Ammonium + Hydrogen peroxide + Pyridoxal 5'-phosphate in the cytoplasm. Rxn0707, encoded by SCLAV3412 or SCLAV3455 or SCLAV1471.
- L-Alanine + Pyridoxal 5'-phosphate → Pyruvate + Pyridoxamine 5'-phosphate in the cytoplasm. Rxn0424, encoded by SCLAV0295 or SCLAV3757 or SCLAV4262 or SCLAV4399 or SCLAVp1072.
- H+ + Pyruvate + Glyceraldehyde 3-phosphate → CO2 + 1-deoxy-D-xylulose 5-phosphate in the cytoplasm. Rxn0299, encoded by SCLAV4841.
- H+ + NADPH + 1-deoxy-D-xylulose 5-phosphate → NADP+ + 2-C-methyl-D-erythritol 4-phosphate in the cytoplasm. Rxn0300, encoded by SCLAV4590.
- L-Tyrosine + 1-deoxy-D-xylulose 5-phosphate + C15815 → 4-Methyl-5-(2-phosphoethyl)-thiazole in the cytoplasm. Rxn1018, encoded by SCLAV1325.
- NAD+ + CoA + Pyruvate → NADH + CO2 + Acetyl-CoA in the cytoplasm. Rxn0675, encoded by SCLAV1401 and SCLAV1613 and SCLAV2977 and SCLAV2978 and SCLAV2997 and SCLAV2998 and SCLAV1398 and SCLAV3827.
- H2O + Pyruvate + Ubiquinone-8 → CO2 + Acetate + Ubiquinol-8 in the cytoplasm. Rxn0696, encoded by SCLAV4928.
- ATP C10H12N5O13P3 + H2O + Pyruvate → 2 H+ + Phosphate + AMP C10H12N5O7P + Phosphoenolpyruvate in the cytoplasm. Rxn0702, encoded by SCLAVp0814.
- Phosphoenolpyruvate + Dihydroxyacetone → Dihydroxyacetone phosphate + Pyruvate in the cytoplasm. Rxn0476, encoded by SCLAV0624.
- Dihydroxyacetone phosphate + 0.294 hpdecACP + 0.094 Myristoyl-ACP (n-C14:0ACP) + 0.057 Cis-octadec-11-enoyl-[acyl-carrier protein] (n-C18:1) + 0.262 Palmitoyl-ACP (n-C16:0ACP) + 0.293 hhpdecACP → ACP + aglynp in the cytoplasm. Rxn0948, no gene assigned.
- NADPH + aglynp → NADP+ + agly3p in the cytoplasm. Rxn0949, no gene assigned.
- Glyoxylate + L-Alanine ⇌ Glycine + Pyruvate in the cytoplasm. Rxn0874, encoded by SCLAV3352.
- H+ + Lipoamide C8H15NOS2 + Glycine ⇌ CO2 + S aminomethyldihydrolipoamide C9H21N2OS2 in the cytoplasm. Rxn0792, encoded by SCLAV4401 and SCLAV0609 and SCLAV1398 and SCLAV3827.
- ATP C10H12N5O13P3 + Glycine + TRNA(Gly) → Diphosphate + AMP C10H12N5O7P + Glycyl-tRNA(Gly) in the cytoplasm. Rxn0794, encoded by SCLAV1698.
- Glycine → Iminoglycine in the cytoplasm. Rxn1017, encoded by SCLAV1323.
- L-Tyrosine + Iminoglycine + C15815 → 4-Methyl-5-(2-phosphoethyl)-thiazole in the cytoplasm. Rxn1019, encoded by SCLAV1325.
- ATP C10H12N5O13P3 + L-Alanine + TRNA(Ala) → Diphosphate + AMP C10H12N5O7P + L-Alanyl-tRNA(Ala) in the cytoplasm. Rxn0425, encoded by SCLAV0731.
- H+ + L-Alanine + Pimeloyl-CoA ⇌ CO2 + CoA + 8-Amino-7-oxononanoate in the cytoplasm. Rxn0444, encoded by SCLAV0530 or SCLAVp0298.
- L-Alanine + Reduced glutathione → Cys Gly C5H10N2O3S + 5 L Glutamyl L alanine C8H13N2O5 in the cytoplasm. Rxn0809, encoded by SCLAV5033.
- H2O + Cys Gly C5H10N2O3S → Glycine + L-Cysteine in the cytoplasm. Rxn0442, encoded by SCLAV1397 or SCLAV1207 or SCLAV1809 or SCLAV1814.
- H2O + O-Phospho-L-serine → Phosphate + L-Serine in the cytoplasm. Rxn0192, encoded by SCLAV1020 or SCLAV2348 or SCLAV2550.
- L-Serine → Ammonium + Pyruvate in the cytoplasm. Rxn0060, encoded by SCLAV4398.
- NADP+ + L-Serine ⇌ H+ + NADPH + 2-Aminomalonate semialdehyde in the cytoplasm. Rxn0601, encoded by SCLAV3426.
- ATP C10H12N5O13P3 + L-Serine + TRNA(Ser) → Diphosphate + AMP C10H12N5O7P + L-Seryl-tRNA(Ser) in the cytoplasm. Rxn0713, encoded by SCLAV2841.
- ATP C10H12N5O13P3 + L-Serine + TRNA(SeCys) → Diphosphate + AMP C10H12N5O7P + L-Seryl-tRNA(Sec) in the cytoplasm. Rxn0714, encoded by SCLAV2841.
- L-Serine + Indole → H2O + L-Tryptophan in the cytoplasm. Rxn0730, encoded by SCLAV1243 or SCLAV1244 or SCLAVp1298.
- ATP C10H12N5O13P3 + L-Tryptophan + TRNA(Trp) → Diphosphate + AMP C10H12N5O7P + L-Tryptophanyl-tRNA(Trp) in the cytoplasm. Rxn0732, encoded by SCLAV2358 or SCLAV3758.
- H+ + L-Tryptophan → CO2 + Tryptamine cytosol in the cytoplasm. Rxn0908, encoded by SCLAV1948 or SCLAV3545 or SCLAV3547 or SCLAVp1566.
- H2O + O2 + L-Tryptophan → Ammonium + Hydrogen peroxide + Indolepyruvate C11H8NO3 in the cytoplasm. Rxn0916, encoded by SCLAVp1117 or SCLAV0688.
- H2O + N-Succinyl-LL-2,6-diaminoheptanedioate → Succinate + LL-2,6-Diaminoheptanedioate in the cytoplasm. Rxn0183, encoded by SCLAV3997.
- LL-2,6-Diaminoheptanedioate ⇌ 26dap_M in the cytoplasm. Rxn0184, encoded by SCLAV4673.
- H+ + 26dap_M → CO2 + L-Lysine in the cytoplasm. Rxn0185, encoded by SCLAV0483 or SCLAV4249 or SCLAV4983 or SCLAV5705 or SCLAV2698.
- NAD+ + H2O + L-Leucine → H+ + NADH + Ammonium + 4-Methyl-2-oxopentanoate in the cytoplasm. Rxn0037, encoded by SCLAV3108.
- ATP C10H12N5O13P3 + L-Leucine + TRNA(Leu) → Diphosphate + AMP C10H12N5O7P + L-Leucyl-tRNA(Leu) in the cytoplasm. Rxn0600, encoded by SCLAV1744.
- ATP C10H12N5O13P3 + 5-Phospho-alpha-D-ribose 1-diphosphate → Diphosphate + 1-(5-Phosphoribosyl)-ATP in the cytoplasm. Rxn0452, encoded by SCLAV0675.
- H2O + 1-(5-Phosphoribosyl)-ATP → H+ + Diphosphate + 1-(5-Phosphoribosyl)-AMP in the cytoplasm. Rxn0202, encoded by SCLAV0676.
- H2O + 1-(5-Phosphoribosyl)-AMP → 1-(5-Phosphoribosyl)-5-[(5-phosphoribosylamino)methylideneamino]imidazole-4-carboxamide in the cytoplasm. Rxn0203, encoded by SCLAV1251.
- 1-(5-Phosphoribosyl)-5-[(5-phosphoribosylamino)methylideneamino]imidazole-4-carboxamide → 5-[(5-phospho-1-deoxyribulos-1-ylamino)methylideneamino]-1-(5-phosphoribosyl)imidazole-4-carboxamide in the cytoplasm. Rxn0204, encoded by SCLAV1257.
- L-Glutamine + 5-[(5-phospho-1-deoxyribulos-1-ylamino)methylideneamino]-1-(5-phosphoribosyl)imidazole-4-carboxamide → H+ + L-Glutamate + D-erythro-1-(Imidazol-4-yl)glycerol 3-phosphate + 5-Amino-1-(5-Phospho-D-ribosyl)imidazole-4-carboxamide in the cytoplasm. Rxn0205, encoded by SCLAV1258.
- D-erythro-1-(Imidazol-4-yl)glycerol 3-phosphate → H2O + 3-(Imidazol-4-yl)-2-oxopropyl phosphate in the cytoplasm. Rxn0206, encoded by SCLAV1260.
- H+ + D-erythro-1-(Imidazol-4-yl)glycerol 3-phosphate → H2O + 3-(Imidazol-4-yl)-2-oxopropyl phosphate in the cytoplasm. Rxn0877, encoded by SCLAV1260.
- L-Glutamine + 5-[(5-phospho-1-deoxyribulos-1-ylamino)methylideneamino]-1-(5-phosphoribosyl)imidazole-4-carboxamide → 2 H+ + L-Glutamate + D-erythro-1-(Imidazol-4-yl)glycerol 3-phosphate + 5-Amino-1-(5-Phospho-D-ribosyl)imidazole-4-carboxamide in the cytoplasm. Rxn0876, encoded by SCLAV1258.
- H+ + H2O + 1-(5-Phosphoribosyl)-AMP → 1-(5-Phosphoribosyl)-5-[(5-phosphoribosylamino)methylideneamino]imidazole-4-carboxamide in the cytoplasm. Rxn0878, encoded by SCLAV1262.
- Alpha-D-Ribose 1-phosphate ⇌ Alpha-D-Ribose 5-phosphate in the cytoplasm. Rxn0890, encoded by SCLAV0620 or SCLAV2112 or SCLAV3824.
- H+ + UTP C9H11N2O15P3 + D-Glucose 1-phosphate ⇌ Diphosphate + UDPglucose in the cytoplasm. Rxn0014, encoded by SCLAV2319.
- 2 NAD+ + H2O + UDPglucose → 3 H+ + 2 NADH + UDP-D-glucuronate in the cytoplasm. Rxn0132, encoded by SCLAV2156 or SCLAVp0471 or SCLAV2682.
- H2O + UDP-D-glucuronate → 2 H+ + UMP C9H11N2O9P + D-Glucuronate 1-phosphate in the cytoplasm. Rxn0746, encoded by SCLAV3178.
- UDPglucose + D-Glucose 6-phosphate → H+ + UDP C9H11N2O12P2 + Alpha,alpha'-Trehalose 6-phosphate in the cytoplasm. Rxn0729, encoded by SCLAV3252.
- H2O + Alpha,alpha'-Trehalose 6-phosphate ⇌ Phosphate + Trehalose in the cytoplasm. Rxn tre, encoded by SCLAV3253.
- Maltose C12H22O11 ⇌ Trehalose in the cytoplasm. Rxn tre 2, encoded by SCLAV4349 or SCLAV1446.
- H2O + UDPglucose → 2 H+ + D-Glucose 1-phosphate + UMP C9H11N2O9P in the cytoplasm. Rxn0745, encoded by SCLAV3178.
- D-Glucose 1-phosphate ⇌ D-Glucose 6-phosphate in the cytoplasm. Rxn0680, no gene assigned.
- D-Glucose 6-phosphate ⇌ Beta D glucose 6 phosphate C6H11O9P in the cytoplasm. Rxn0081, encoded by SCLAV1142.
- Beta D glucose 6 phosphate C6H11O9P ⇌ Beta-D-Fructose 6-phosphate in the cytoplasm. Rxn0796, encoded by SCLAV1142.
- NADP+ + D-Glucose 6-phosphate → H+ + NADPH + 6-phospho-D-glucono-1,5-lactone in the cytoplasm. Rxn0120, encoded by SCLAV1135.
- H2O + 6-phospho-D-glucono-1,5-lactone → H+ + 6-Phospho-D-gluconate in the cytoplasm. Rxn0122, encoded by SCLAV1137 or SCLAVp0969.
- 6-Phospho-D-gluconate + NADP+ → CO2 + NADPH + D-Ribulose 5-phosphate in the cytoplasm. Rxn0123, encoded by SCLAV2913.
- D-Ribulose 5-phosphate ⇌ D-Xylulose 5-phosphate in the cytoplasm. Rxn0124, encoded by SCLAV0699 or SCLAVp0975.
- D-Xylulose 5-phosphate + Formaldehyde → Glyceraldehyde 3-phosphate + Dihydroxyacetone in the cytoplasm. Rxn0853, encoded by SCLAV1133 or SCLAV4962 or SCLAV5490 or SCLAVp0713 or SCLAVp0714.
- D-Ribulose 5-phosphate → H+ + Formate + 3,4-dihydroxy-2-butanone 4-phosphate in the cytoplasm. Rxn0333, encoded by SCLAV0678.
- 4-(1-D-Ribitylamino)-5-aminouracil + 3,4-dihydroxy-2-butanone 4-phosphate → 2 H2O + Phosphate + 6,7-Dimethyl-8-(1-D-ribityl)lumazine in the cytoplasm. Rxn0332, encoded by SCLAV0677 or SCLAV0680.
- 2 6,7-Dimethyl-8-(1-D-ribityl)lumazine → 4-(1-D-Ribitylamino)-5-aminouracil + Riboflavin C17H20N4O6 in the cytoplasm. Rxn0334, encoded by SCLAV0677 and SCLAV0680.
- ATP C10H12N5O13P3 + Riboflavin C17H20N4O6 → H+ + ADP C10H12N5O10P2 + FMN C17H19N4O9P in the cytoplasm. Rxn0335, encoded by SCLAV4606.
- NAD+ + D-Glucose 6-phosphate → H+ + NADH + 6-phospho-D-glucono-1,5-lactone in the cytoplasm. Rxn0121, encoded by SCLAV1135.
- D-Glucose 6-phosphate → 1D-myo-Inositol 1-phosphate in the cytoplasm. Rxn0814, encoded by SCLAV2890 or SCLAV5126.
- H2O + 1D-myo-Inositol 1-phosphate → Phosphate + Myo-Inositol in the cytoplasm. Rxn0624, encoded by SCLAV4767 or SCLAV4073.
- H2O + 1 alpha D Galactosyl myo inositol C12H22O11 ⇌ D-Galactose + Myo-Inositol in the cytoplasm. Rxn0842, encoded by SCLAV0288 or SCLAV5167 or SCLAV5243.
- ATP C10H12N5O13P3 + D-Galactose → H+ + ADP C10H12N5O10P2 + Alpha-D-Galactose 1-phosphate in the cytoplasm. Rxn0011, encoded by SCLAV2254.
- D-Galactose + O2 → Hydrogen peroxide + dgalhxald in the cytoplasm. Rxn0828, encoded by SCLAV5541.
- H2O + Galactosylglycerol C9H18O8 ⇌ Glycerol + D-Galactose in the cytoplasm. Rxn0845, encoded by SCLAV0288 or SCLAV5167 or SCLAV5243.
- H2O + Melibiitol C12H24O11 ⇌ D-Galactose + D-Sorbitol in the cytoplasm. Rxn0848, encoded by SCLAV0288 or SCLAV5167 or SCLAV5243.
- ATP C10H12N5O13P3 + Glycerol → H+ + Glycerol 3-phosphate + ADP C10H12N5O10P2 in the cytoplasm. Rxn0001, encoded by SCLAV0632 or SCLAV0878.
- Glycerol 3-phosphate + Ubiquinone-8 → Dihydroxyacetone phosphate + Ubiquinol-8 in the cytoplasm. Rxn0549, encoded by SCLAV0879 or SCLAV3704.
- Glycerol 3-phosphate + CDP-1,2-didodecanoylglycerol → H+ + CMP C9H12N3O8P + Phosphatidylglycerophosphate (didodecanoyl, n-C12:0) in the cytoplasm. Rxn0688, encoded by SCLAV0621 or SCLAV0758 or SCLAV4642.
- H2O + Phosphatidylglycerophosphate (didodecanoyl, n-C12:0) → Phosphate + Phosphatidylglycerol (didodecanoyl, n-C12:0) in the cytoplasm. Rxn0681, no gene assigned.
- Glycerol 3-phosphate + CDP-1,2-ditetradecanoylglycerol → H+ + CMP C9H12N3O8P + Phosphatidylglycerophosphate (ditetradecanoyl, n-C14:0) in the cytoplasm. Rxn0689, encoded by SCLAV0621 or SCLAV0758 or SCLAV4642.
- H2O + Phosphatidylglycerophosphate (ditetradecanoyl, n-C14:0) → Phosphate + Phosphatidylglycerol (ditetradecanoyl, n-C14:0) in the cytoplasm. Rxn0682, no gene assigned.
- Glycerol 3-phosphate + CDP-1,2-ditetradec-7-enoylglycerol → H+ + CMP C9H12N3O8P + Phosphatidylglycerophosphate (ditetradec-7-enoyl, n-C14:1) in the cytoplasm. Rxn0690, encoded by SCLAV0621 or SCLAV0758 or SCLAV4642.
- H2O + Phosphatidylglycerophosphate (ditetradec-7-enoyl, n-C14:1) → Phosphate + Phosphatidylglycerol (ditetradec-7-enoyl, n-C14:1) in the cytoplasm. Rxn0683, no gene assigned.
- Glycerol 3-phosphate + CDP-1,2-dihexadecanoylglycerol → H+ + CMP C9H12N3O8P + Phosphatidylglycerophosphate (dihexadecanoyl, n-C16:0) in the cytoplasm. Rxn0691, encoded by SCLAV0621 or SCLAV0758 or SCLAV4642.